CNBD2 (Homo sapiens): relations recorded in Comparative Toxicogenomics Database
Pathway Commons computed the links between genes from records about chemicals. Many just mean that two genes share a chemical or a treatment in the cited papers.

CNBD2 has its expression controlled by NOG [PMID 27188386].
CNBD2 is affected by Aflatoxin B2 alpha [PMID 30157460]; Resveratrol [PMID 23557933]; aflatoxin B1 [PMID 27153756]; benzo[a]pyrene [PMID 22316170, 30157460]; copper(II) sulfate [PMID 19549813]; dorsomorphin [PMID 27188386]; niclosamide [PMID 36318118]; phenylmercury acetate [PMID 27188386]; valproic acid [PMID 29154799].